uranyl acetate
Homo sapiens, Comparative Toxicogenomics Database, MeSH C005460

Uranyl acetate affects the expression of mRNA:
- AADAT, AANAT, AASDHPPT, ABCC8, ABCF2, ACAT2, ACTB, ACTR2, ADAR, ADNP, AKAP1, AKR1C3, APBB1, APC, APP, APPL1, ASAP2, ATP6V1A, ATP9B, ATXN10, B2M, BAALC, BACE1, BGN, BTF3, C12orf43, CALM2, CAMK2D, CANX, CBFA2T2, CGB3, CLINT1, CLSTN3, COA1, COG7, COPS3, COPS8, CRLS1, CRYBB2, CSDE1, CSTPP1, CTCF, CTRL, CUL2, DGKA, DIXDC1, DNAJA2, DNAJC9, DSTYK, DTYMK, EEF1A1, EEF1G, EIF1, EPS15, ERBB3, EVI5, EVL, FAM3C, FBXL3, FUT8, G3BP1, GLO1, GLUL, GPX1, GRB2, GTF2H2, HADH, HBP1, HLA-E, HMGB1, HNRNPC, HSP90AB1, IARS2, ID2, IFRD2, IK, INSIG1, IQGAP2, KAZN, KDM2B, KDM5B, KIF3B, KIF3C, KPNA3, LAD1, LAMP2, LDHA, LPIN1, LTAP1, M6PR, MARCKS, MAT2B, MCFD2, MDH2, METAP2, MICU1, MLLT10, MSH2, MSRB1, NAE1, NAIP, NAMPT, NAP1L1, NARS1, NCOA7, NDFIP1, NDRG2, NEFL, NEIL2, NOTCH2, NPEPL1, NRF1, NSG2, NT5E, OAT, PAIP2B, PBX3, PDCD6IP, PDCD7, PDE1A, PFKFB4, PGD, PHF10, PI4K2A, PIK3R1, PIP4K2B, PLEKHB2, PPIA, PPP2CA, PRDX2, PRP4K, PSMA4, PSMG1, PTGES3, PTK2, PTMA, PUM1, RAB11FIP4, RAB2A, RAB7A, RABGGTB, RAC1, RAN, RBBP7, RBM8A, RDX, REEP1, RGL1, RHOA, RHOT1 (PMID 15672453)
- RMI1, RNF10, RNF123, RNF144A, RNGTT, RPA1, RPL15, RPL22, RPL24, RSL24D1, SCAMP1, SCN2B, SCP2, SDC3, SDCBP, SEC24B, SEC62, SELENOI, SERBP1, SFXN3, SLC17A2, SLC25A6, SLC2A3, SLC44A5, SLC60A1, SMAP1, SMARCC1, SMC5, SNAP91, SNX6, SPATC1L, SPP2, SRRM1, SSX2IP, STK36, STMN1, STMN2, VAMP7, TALDO1, TDG, TFAM, TGIF2, TGOLN2, TLK1, TMEM230, TNFRSF1B, TNFRSF9, TNP1, TNPO1, TOMM20, TRAK2, TRIM28, TUBA1A, UBE2D2, ULK2, UNG, VDAC2, VPS13B, VPS13D, VPS26B, VSNL1, VTA1, WASL, WDR59, WFDC2, WNT7B, WSB2, WT1-AS, YTHDF3, YWHAQ, ZFP82 (PMID 15672453)

Uranyl acetate results in increased expression of mRNA:
- AKIRIN1, ARMC9, CHCHD5, CHRDL1, CHURC1, DPYSL5, DTNA, DZANK1, GSPT1, KDM4B, KIAA1143, KIF1B, LONP2, NADK2, NDRG4, PARP4, RBM3 (PMID 15672453)
- BAX, CASP3, ITPR1, ITPR2 (PMID 19460415)

Uranyl acetate affects the expression of protein:
- ACTB, HMGB1, HSP90AB1, YWHAB (PMID 15672453)

Uranyl acetate results in increased expression of protein:
- BAX, ITPR1, ITPR2 (PMID 19460415)
